Glycine biosynthesis in Xanthomonas euvesicatoria pv. vesicatoria (strain 85-10) (Xanthomonas campestris pv. vesicatoria)

Class: Amino-acid biosynthesis

Sub-pathway: glycine from L-serine
Step 1 of 1: Serine hydroxymethyltransferase, gene glyA (XCV0794), UniProt Q3BXI8, EC 2.1.2.1
  (6R)-5,10-methylene-5,6,7,8-tetrahydrofolate + glycine + H2O = (6S)-5,6,7,8-tetrahydrofolate + L-serine [RHEA:15481]
  Cofactors: pyridoxal 5'-phosphate
  Location: Cytoplasm
  Evidence for the pathway: by sequence model
